SLC40A1 (Homo sapiens): relations recorded in Comparative Toxicogenomics Database
Gene-to-gene relations here were derived automatically, often by joining two papers through a shared chemical. They need not mean that one gene acts on the other.

SLC40A1 changes the state of ARG1 [PMID 15248756, 18802628, 22178646]; CASP3 [PMID 22178646, 29115570]; CASP9 [PMID 22178646, 29115570]; CXCL8 [PMID 19263519, 22178646]; FOS [PMID 22178646, 22561169]; GUCY1A1 [PMID 22171090, 22178646]; GUCY1B1 [PMID 22171090, 22178646]; HDAC1 [PMID 22178646, 34800614]; HDAC3 [PMID 22178646, 34800614]; IDH3A [PMID 16737955, 22178646]; IDH3G [PMID 16737955, 22178646]; IL6 [PMID 19263519, 22178646]; INS [PMID 22178646, 31555879]; ITIH1 [PMID 16768462, 22178646]; ITIH2 [PMID 16768462, 22178646]; JUN [PMID 22178646, 22561169]; PARP1 [PMID 22178646, 29115570]; PRKCD [PMID 22178646]; PRL [PMID 6197504, 22178646]; PRLR [PMID 6197504, 22178646]; PTK2 [PMID 11933051, 21985864, 22178646, 22427945, 22841634, 25027559 and 2 more]; SLC1A2 [PMID 22178646, 34800614]; SNCA [PMID 22178646, 25416158]; TAB1 [PMID 16879102, 22178646]; TF [PMID 2154449, 8782865, 16274220, 16793765, 18546093, 22178646].
SLC40A1 changes the state of TNF [PMID 22178646, 34310962]; TNFAIP6 [PMID 16768462, 22178646]; YY1 [PMID 22178646, 34800614].
SLC40A1 has its expression controlled by INS [PMID 28628672]; NFE2L2 [PMID 37507096]; NOG [PMID 27188386].
SLC40A1 has its state changed by B2M [PMID 16841247, 20655381]; CP [PMID 20655381, 20801540]; FTH1 [PMID 20655381]; FTL [PMID 16822677, 20655381]; FTMT [PMID 20655381, 21616139]; FXN [PMID 16120311, 20655381]; HAMP [PMID 16460831, 16648237, 20655381]; HFE [PMID 10085150, 12393473, 16823846, 16841247, 16877869, 17047092 and 3 more]; HMOX1 [PMID 15602829, 19136476, 20655381]; MT2A [PMID 20655381, 21328412]; NGB [PMID 19154338, 20655381]; SLC11A2 [PMID 12220667, 12388109, 16039939, 16841247, 20655381, 22666436 and 2 more]; SLC39A8 [PMID 20655381, 22898811]; SOD1 [PMID 16272461, 20655381]; SOD2 [PMID 18760346, 20655381]; TF [PMID 2308257, 8782865, 11335103, 16988841, 20655381]; TFRC [PMID 17091493, 17101452, 20655381, 24964743, 34648132]; TMPRSS6 [PMID 19820698, 19820699, 20655381]; TNF [PMID 16793930, 20655381].
SLC40A1 is affected by (+)-catechin [PMID 24763279]; (-)-epigallocatechin 3-gallate [PMID 22079256]; 1,3-dichloropropan-2-ol [PMID 35870111]; 17alpha-ethynylestradiol [PMID 17555576, 20170705]; 17beta-estradiol [PMID 20660070]; 2,2',4,4',5,5'-hexachlorobiphenyl [PMID 25686467]; 2,2',4,4'-Tetrabromodiphenyl ether [PMID 19095052]; 2,3,7,8-tetrachlorodibenzodioxine [PMID 21570461, 22574217]; 3,3',4,4',5-pentachlorobiphenyl [PMID 25686467]; 3-isobutyl-1-methyl-7H-xanthine [PMID 28628672]; Arsenic Trioxide [PMID 19128835]; CGP 52608 [PMID 28238834]; CH-223191 [PMID 35412187]; Copper [PMID 12220667, 18505688, 20016736]; Dasatinib [PMID 20579391]; FREE Fe [PMID 20655381, 22178646]; Iron [PMID 20655381, 22178646]; N(alpha)-methyl-L-tryptophan [PMID 31054353]; S-(1,2-dichlorovinyl)-L-cysteine [PMID 35811015]; Silver [PMID 26014281]; aflatoxin B1 [PMID 20106945, 21632981, 27153756]; alcohol [PMID 24025710]; all-trans-retinoic acid [PMID 21934132, 23724009, 33167477]; azathioprine [PMID 22623647]; benzo[a]pyrene [PMID 20106945, 20127859, 21569818, 21632981, 21715664, 22316170 and 1 more].
SLC40A1 is affected by benzo[a]pyrene diol epoxide I [PMID 26238291]; bis(2-ethylhexyl) phthalate [PMID 31163220]; bisphenol A [PMID 20170705, 21786754, 25181051, 29275510, 30903817, 30951980 and 2 more]; cadmium atom [PMID 32645461]; chlorpyrifos [PMID 25176568]; cisplatin [PMID 21791302, 27392435]; cobalt atom [PMID 22178646]; copper(II) sulfate [PMID 18987288, 19549813]; crocidolite asbestos [PMID 18687144, 29279043]; cyclosporin A [PMID 19770486, 20106945, 24907557]; cytarabine [PMID 21198554]; dexamethasone [PMID 25047013, 28628672]; diazinon [PMID 22964155]; dicrotophos [PMID 28302478]; diethyl maleate [PMID 21303654]; dimethyl fumarate [PMID 35870111]; dorsomorphin [PMID 27188386]; doxorubicin [PMID 25896364, 29803840]; erastin [PMID 31323261]; folic acid [PMID 17868486]; indoline [PMID 35870111]; indometacin [PMID 28628672]; iron dichloride [PMID 35984750]; iron(III) nitrilotriacetate [PMID 11925462]; lead(0) [PMID 34165617].
SLC40A1 is affected by lipopolysaccharide [PMID 16565419, 16648237, 21303654]; mercury dibromide [PMID 26272509, 27188386]; methapyrilene [PMID 28935588]; methylmercury chloride [PMID 23179753]; nickel atom [PMID 22178646, 24768652, 25583101]; nickel sulfate [PMID 22714537]; p-chloromercuribenzoic acid [PMID 26272509, 27188386]; panobinostat [PMID 21791302, 26272509, 27188386]; paracetamol [PMID 21420995, 22230336, 29067470, 33387578]; paraquat [PMID 37507096]; perfluorononanoic acid [PMID 32588087]; phenylmercury acetate [PMID 26272509, 27188386]; potassium chromate [PMID 22079256]; progesterone [PMID 20660070]; quercetin [PMID 21632981, 25058155]; silicon dioxide [PMID 25895662]; sodium arsenite [PMID 22714537, 25270620, 29301061, 29361514]; thiazoles [PMID 35870111]; toosendanin [PMID 36801351]; trichostatin A [PMID 24935251, 26272509, 27188386]; valproic acid [PMID 23179753, 24383497, 24896083, 24935251, 26272509, 27188386 and 1 more]; zidovudine [PMID 24292225]; zoledronic acid [PMID 24714768].
SLC40A1 is in a complex with RORA.